Compound: Venlafaxine
KEGG compound C07187

[Properties]
Formula: C17H27NO2
Exact mass: 277.2042
Mol weight: 277.40

[Comment]
Same as: D08670

[Cross-references]
CAS: 93413-69-5
PubChem: 9396
NIKKAJI: J347.732K
